Curated chemical-gene interactions, Comparative Toxicogenomics Database
Organism: Homo sapiens

The compound results in increased activity of protein:
- NR1I3 (PMID 28927721)

Compound: padimate-O (MeSH C041981)
